A biochemical reaction

## Equation
4'-Oxolividamine + NADPH + H+ <=> Lividamine + NADP+

## Compounds
- NADPH (C00005, C21H30N7O17P3)
- NADP+ (C00006, C21H29N7O17P3)
- H+ (C00080, H)
- Lividamine (C21255, C12H25N3O6)
- 4'-Oxolividamine (C21257, C12H23N3O6)

## Pathways
- Neomycin, kanamycin and gentamicin biosynthesis (map00524)
- Biosynthesis of secondary metabolites (map01110)

The reaction described above: lividamine:NADP+ 4'-oxidoreductase
KEGG reaction R11276

## Enzymes
- (EC 1.1.1.-)

## Orthologs
- NADP-dependent dehydrogenase (aprD3, K20576)
